Reaction: ATP + L-Arginine + beta-Alanine <-> Diphosphate + AMP + beta-Alanyl-L-arginine (SABIO-RK)